EC 2.7.1.54: D-arabinokinase

Class: Transferases (EC 2.-.-.-) > Transferring phosphorus-containing groups (EC 2.7.-.-) > Phosphotransferases with an alcohol group as acceptor (EC 2.7.1.-)
Reaction catalysed:
- D-arabinose + ATP = D-arabinose 5-phosphate + ADP + H(+)
Rhea reactions: D-arabinose + ATP = D-arabinose 5-phosphate + ADP + H(+) (RHEA:24588)
